alpha-D-talose (cpd26829) in ModelSEED biochemistry

formula C6H12O6, charge 0, mass 180.0; SMILES OC[C@H]1O[C@H](O)[C@@H](O)[C@@H](O)[C@H]1O; InChIKey WQZGKKKJIJFFOK-URLGYRAOSA-N

Synonyms: alpha-D-talopyranose; iditol

MetaCyc Alpha-D-Talose, D-TALOSE

Formed in:
- H2O [inside] + ATP [inside] + alpha-D-talose [outside] => ADP [inside] + Phosphate [inside] + H+ [inside] + alpha-D-talose [inside] (rxn18451, EC 3.6.3.17)
- alpha-D-talose [outside] <=> alpha-D-talose [inside] (rxn29464)
- H+ [outside] + alpha-D-talose [outside] <=> H+ [inside] + alpha-D-talose [inside] (rxn29636)